Candidate Homo sapiens genes, from OCR of the figure and alias matching: IFNG, IL1B, MYD88, JAK1, JAK2, STAT3, ATG16L1, CGAS, NLRP3, ULK1, MAVS, TUFM, NLRX1, EIF2A, TBK1
Candidate Mus musculus genes, from OCR of the figure and alias matching: Ifng, Myd88, Jak1, Jak2, Stat3, Atg16l1, Cgas, Nlrp3, Ulk1, Mavs, Tufm, Nlrx1, Eif2a, Tbk1

Caption: Several examples have been reported in which autophagy regulates cytokine production, or is subject to regulation by cytokines. Viral RNA (vRNA) recognition by RIG-I induces mitochondrial ROS production and MAVS signaling, leading to IFN-I transcription. Mitophagy following recruitment of the ATG16L1 complex by NLRX1 and TUFM (or COX5B, not shown) inhibits this pathway by removing the MAVS signaling platform and inhibiting ROS production (a). cGAS converts cytosolic DNA (from viruses, bacteria or host) to cGAMP for recognition by STING and subsequent IFN-I signaling. cGAS activates ULK1, which mediates an inhibitory phosphorylation of STING. Also, binding between beclin-1 and cGAS allows beclin-1 to induce autophagy through the PI3KC3 activity to remove the cytosolic DNA and simultaneously inhibits cGAS-dependent IFN-I production (b). IFN-γ induces autophagy through JAK1, JAK2, and p38. This pathway is reinforced by mitophogy because mitochondrial ROS activates SHP-2, an inhibitor of IFN-γ signaling. IL-10 can inhibit autophagy by promoting binding between STAT3 and PKR, which inhibits activation of eIF2α (c). In addition to suppressing IL-1β production by inhibiting the NLRP3 inflammasome, autophagy mediates the secretion of IL-1β. Extracellular IL-1β signals through the IL-1R and MYD88 to induce autophagy, and autophagosome maturation and degradation of engulfed material including intracellular bacteria is dependent on TBK1 (d).
Paper: Crosstalk between autophagy and inflammatory signaling pathways: balancing host defence and homeostasis. Ken Cadwell. Nat Rev Immunol. ;16(11):661-675. PMC5343289, F2
Pathway figure: Crosstalk between autophagy and inflammatory signaling pathways: balancing host defence and homeostasis
